PABPN1 (Homo sapiens): relations recorded in Comparative Toxicogenomics Database
Gene-to-gene relations here were derived automatically, often by joining two papers through a shared chemical. They need not mean that one gene acts on the other.

PABPN1 has its expression controlled by NOG [PMID 27188386].
PABPN1 has its state changed by ADIPOQ [PMID 19081562, 27156127]; AKR1C3 [PMID 19010312, 20036328, 27156127]; BMP15 [PMID 22366471, 27156127]; BMP2 [PMID 23313114, 27156127]; CGA [PMID 19501113, 20378682, 22451503, 27156127]; CGB3 [PMID 8263139, 18191855, 19368227, 20130263, 22429990, 22461451 and 2 more]; CGB5 [PMID 8263139, 18191855, 19368227, 20130263, 22429990, 22461451 and 2 more]; CGB8 [PMID 8263139, 18191855, 19368227, 20130263, 22429990, 22461451 and 2 more]; COMT [PMID 15288375, 27156127]; CYP19A1 [PMID 9435150, 16024248, 16030167, 16054388, 16569475, 21259292 and 4 more]; CYP1A1 [PMID 27156127, 31374317]; CYP2C19 [PMID 9714305, 27156127]; ESR1 [PMID 16061840, 27156127]; ESRRA [PMID 20351196, 27156127]; FGF8 [PMID 27156127]; FGF9 [PMID 22798350, 27156127]; FSHB [PMID 8263139, 17028438, 18535249, 19081562, 19501113, 22067323 and 12 more]; GDF9 [PMID 22366471, 27156127]; HSD17B1 [PMID 16054388, 18855374, 27156127]; HSD17B12 [PMID 16166196, 17280614, 17641292, 27156127]; HSD17B2 [PMID 16054388, 27156127]; HSD17B4 [PMID 16054388, 27156127]; HSD17B7 [PMID 16054388, 27156127]; IGF1 [PMID 17656051, 19081562, 21239528, 21315524, 22798350, 23152920 and 2 more]; IGF2 [PMID 24055520, 27156127].
PABPN1 has its state changed by LHB [PMID 8263139, 19394185, 23433069, 27156127]; NAMPT [PMID 23315983, 27156127]; PRL [PMID 2943108, 12650681, 27156127]; SLC22A6 [PMID 12388633, 16239242]; SLC22A9 [PMID 12388633, 16239242]; SULT1E1 [PMID 27156127]; TGFB1 [PMID 18635743, 27156127]; TNF [PMID 16030167, 27156127].
PABPN1 is affected by (-)-demecolcine [PMID 23649840]; 17beta-estradiol [PMID 27156127]; CGP 52608 [PMID 28238834]; Vincristine [PMID 23649840]; atrazine [PMID 22378314]; benzo[a]pyrene [PMID 20106945, 21632981]; bisphenol F [PMID 34186270]; butanal [PMID 26079696]; cobalt dichloride [PMID 19376846]; cyclosporin A [PMID 25562108]; dorsomorphin [PMID 27188386]; entinostat [PMID 26272509, 27188386]; hydrogen peroxide [PMID 21179406]; ibuprofen [PMID 16239242]; indometacin [PMID 16239242]; ivermectin [PMID 32959892]; lead(0) [PMID 19921347]; ozone [PMID 35430440]; paracetamol [PMID 25704631, 33387578]; quinolin-8-ol [PMID 16239242]; ribonucleotide; valproic acid [PMID 23179753, 25979313, 26272509, 27188386]; zinc sulfate [PMID 16239242].
PABPN1 is in a complex with ESR1; RORA.